EC 4.6.1.21: Enterobacter ribonuclease

Class: Lyases (EC 4.-.-.-) > Phosphorus-oxygen lyases (EC 4.6.-.-) > Phosphorus-oxygen lyases (EC 4.6.1.-)
Reaction catalysed:
- RNA containing adenosine-cytidine + H2O = an [RNA fragment]-3'-cytidine-3'-phosphate + a 5'-a hydroxy-adenosine -3'-[RNA fragment]
Comments:
- Preference for cleavage at Cp-A bonds.
- Homopolymers of A, U or G are not hydrolyzed.
- CpG bonds are hydrolyzed less well and there is no detectable hydrolysis between two purines or two pyrimidines.
- The enzyme catalyzes a two-stage endonucleolytic cleavage.
- The first reaction produces 5'-hydroxy-phosphooligonucletides and 3'-phosphooligonucleotides ending a with 2',3'-cyclic phosphodiester, which are released from the enzyme.
- The enzyme then hydrolyzes these cyclic compounds in a second reaction that takes place only when all the susceptible 3',5'-phosphodiester bonds have been cyclised.
- The second reaction is a reversal of the first reaction using the hydroxyl group of water instead of the 5'-hydroxyl group of ribose.
- The overall process is that of a phosphorus-oxygen lyase followed by hydrolysis to form the 3'-nucleotides.
- Formerly EC 3.1.27.6.

Swiss-Prot proteins (1 in 1 organisms):
- Escherichia coli (strain K12): rna (P21338)
